Caption: A scheme for the creation of sarcoidosis models in animals. For this purpose, animals are sensitised by preliminary administration of bacterial antigens (Mycobacterium protein particles, P. acnes) or carbon nanoparticles (MWNCTs), which initiate granulomas and pulmonary fibrosis as the main signs of sarcoidosis. Mice with deletion of the Tsc2 gene, a regulator of the mTOR signalling pathway, are also used to simulate sarcoidosis. Abbreviations: BAL—bronchoalveolar lavage, IHC—immunohistochemistry, PBMCs—peripheral blood mononuclear cells, GSEA—gene set enrichment analysis, GWAS—genome-wide association studies, WES—whole-exome sequencing, MWNCTs—multi-walled carbon nanotubes.
Paper: Pulmonary Sarcoidosis: Experimental Models and Perspectives of Molecular Diagnostics Using Quantum Dots. Natalia Linkova, et al. Int J Mol Sci. 2023 Jul;24(14):11267. PMC10379333, F2
Pathway figure: Pulmonary Sarcoidosis: Experimental Models and Perspectives of Molecular Diagnostics Using Quantum Dots
